Organism: Arabidopsis thaliana (Mouse-ear cress)

Member: Peroxisomal fatty acid beta-oxidation multifunctional protein AIM1, gene AIM1 (At4g29010), UniProt Q9ZPI6, EC 4.2.1.17, 5.1.2.3, 5.3.3.8, 1.1.1.35
  a (3S)-3-hydroxyacyl-CoA = a (2E)-enoyl-CoA + H2O [RHEA:16105] PMID:10521521, PMID:20463021
  a 4-saturated-(3S)-3-hydroxyacyl-CoA = a (3E)-enoyl-CoA + H2O [RHEA:20724] PMID:10521521, PMID:20463021
  (2E)-butenoyl-CoA + H2O => (3S)-3-hydroxybutanoyl-CoA [RHEA:26558] PMID:20463021
  (2E)-octenoyl-CoA + H2O => (3S)-hydroxyoctanoyl-CoA [RHEA:31199] PMID:20463021
  (2E)-dodecenoyl-CoA + H2O => (3S)-3-hydroxydodecanoyl-CoA [RHEA:31075] PMID:20463021
  (2E)-tetradecenoyl-CoA + H2O => (3S)-hydroxytetradecanoyl-CoA [RHEA:31171] PMID:20463021
  (2E)-hexenoyl-CoA + H2O => (3S)-hydroxyhexanoyl-CoA [RHEA:30547] PMID:20463021
  a (3Z)-enoyl-CoA = a 4-saturated (2E)-enoyl-CoA [RHEA:45900]
  a (3E)-enoyl-CoA = a 4-saturated (2E)-enoyl-CoA [RHEA:45228]
  (3S)-3-hydroxybutanoyl-CoA = (3R)-3-hydroxybutanoyl-CoA [RHEA:21760]
  a (3S)-3-hydroxyacyl-CoA + NAD(+) = a 3-oxoacyl-CoA + NADH + H(+) [RHEA:22432] PMID:20463021
  (3S)-3-hydroxybutanoyl-CoA + NAD(+) => acetoacetyl-CoA + NADH + H(+) [RHEA:30799] PMID:20463021
  (3S)-hydroxyhexanoyl-CoA + NAD(+) => 3-oxohexanoyl-CoA + NADH + H(+) [RHEA:31143] PMID:20463021
  (3S)-hydroxyoctanoyl-CoA + NAD(+) => 3-oxooctanoyl-CoA + NADH + H(+) [RHEA:31195] PMID:20463021
  (3S)-3-hydroxydodecanoyl-CoA + NAD(+) => 3-oxododecanoyl-CoA + NADH + H(+) [RHEA:31179] PMID:20463021
  (3S)-hydroxytetradecanoyl-CoA + NAD(+) => 3-oxotetradecanoyl-CoA + NADH + H(+) [RHEA:31167] PMID:20463021
  Location: Peroxisome
  Function: Involved in peroxisomal fatty acid beta-oxidation. Required for wound-induced jasmonate biosynthesis. Possesses enoyl-CoA hydratase activity against short chain substrates (C4-C6) and 3-hydroxyacyl-CoA dehydrogenase activity against chains of variable sizes (C6-C16) (PubMed:10521521, PubMed:17544464, PubMed:20463021). Possesses cinnamoyl-CoA hydratase activity and is involved in the peroxisomal beta-oxidation pathway for the biosynthesis of benzoic acid (BA). Required for the accumulation in seeds of benzoylated glucosinolates (BGs) and substituted hydroxybenzoylated choline esters, which are BA-containing secondary metabolites. Required for salicylic acid (SA) in seeds (PubMed:24254312).
  Evidence for the pathway: curator inference
Member: Probable enoyl-CoA hydratase 2, mitochondrial, gene At4g16800, UniProt F4JML5, EC 4.2.1.17
  a (3S)-3-hydroxyacyl-CoA = a (2E)-enoyl-CoA + H2O [RHEA:16105]
  a 4-saturated-(3S)-3-hydroxyacyl-CoA = a (3E)-enoyl-CoA + H2O [RHEA:20724]
  Location: Mitochondrion
  Evidence for the pathway: curator inference
Member: Delta(3,5)-Delta(2,4)-dienoyl-CoA isomerase, peroxisomal, gene DCI1 (At5g43280), UniProt Q9FHR8, EC 5.3.3.21
  a (3E,5Z)-dienoyl-CoA = a (2E,4E)-(5,6-saturated)-dienoyl-CoA [RHEA:45240] PMID:16040662
  Location: Peroxisome
  Function: Converts 3,5-dienoyl-CoAs to the corresponding 2,4-dienoyl-CoAs. Involved in degradation of unsaturated fatty acids.
  Evidence for the pathway: curator inference
Member: Enoyl-CoA hydratase 2, peroxisomal, gene ECH2 (At1g76150), UniProt Q8VYI3, EC 4.2.1.119
  a (3R)-3-hydroxyacyl-CoA = a (2E)-enoyl-CoA + H2O [RHEA:26526] PMID:16982622
  Location: Peroxisome
Member: Probable enoyl-CoA hydratase 1, peroxisomal, gene ECHIA (At4g16210), UniProt Q6NL24, EC 4.2.1.17
  a (3S)-3-hydroxyacyl-CoA = a (2E)-enoyl-CoA + H2O [RHEA:16105]
  a 4-saturated-(3S)-3-hydroxyacyl-CoA = a (3E)-enoyl-CoA + H2O [RHEA:20724]
  Location: Peroxisome
  Evidence for the pathway: curator inference
Member: Enoyl-CoA delta isomerase 1, peroxisomal, gene ECI1 (At1g65520), UniProt O04469, EC 5.3.3.8
  a (3Z)-enoyl-CoA = a 4-saturated (2E)-enoyl-CoA [RHEA:45900] PMID:18657232
  a (3E)-enoyl-CoA = a 4-saturated (2E)-enoyl-CoA [RHEA:45228] PMID:18657232
  Location: Peroxisome
  Function: Able to isomerize both 3-cis and 3-trans double bonds into the 2-trans form in a range of enoyl-CoA species. Essential for the beta oxidation of unsaturated fatty acids.
  Evidence for the pathway: curator inference
Member: Enoyl-CoA delta isomerase 2, peroxisomal, gene ECI2 (At4g14430), UniProt O23299, EC 5.3.3.8
  a (3Z)-enoyl-CoA = a 4-saturated (2E)-enoyl-CoA [RHEA:45900] PMID:18657232
  a (3E)-enoyl-CoA = a 4-saturated (2E)-enoyl-CoA [RHEA:45228] PMID:18657232
  Location: Peroxisome
  Evidence for the pathway: curator inference
Member: Enoyl-CoA delta isomerase 3, gene ECI3 (At4g14440), UniProt O23300, EC 5.3.3.8
  a (3Z)-enoyl-CoA = a 4-saturated (2E)-enoyl-CoA [RHEA:45900] PMID:18657232
  a (3E)-enoyl-CoA = a 4-saturated (2E)-enoyl-CoA [RHEA:45228] PMID:18657232
  Location: Cytoplasm. Nucleus
  Function: Able to isomerize both 3-cis and 3-trans double bonds into the 2-trans form in a range of enoyl-CoA species. Essential for the beta oxidation of unsaturated fatty acids.
  Evidence for the pathway: curator inference
Member: Peroxisomal fatty acid beta-oxidation multifunctional protein MFP2, gene MFP2 (At3g06860), UniProt Q9ZPI5, EC 4.2.1.17, 5.1.2.3, 5.3.3.8, 1.1.1.35
  a (3S)-3-hydroxyacyl-CoA = a (2E)-enoyl-CoA + H2O [RHEA:16105] PMID:10521521, PMID:16507084
  a 4-saturated-(3S)-3-hydroxyacyl-CoA = a (3E)-enoyl-CoA + H2O [RHEA:20724] PMID:10521521, PMID:16507084
  (2E)-butenoyl-CoA + H2O => (3S)-3-hydroxybutanoyl-CoA [RHEA:26558] PMID:20463021
  (2E)-octenoyl-CoA + H2O => (3S)-hydroxyoctanoyl-CoA [RHEA:31199] PMID:20463021
  (2E)-dodecenoyl-CoA + H2O => (3S)-3-hydroxydodecanoyl-CoA [RHEA:31075] PMID:20463021
  (2E)-tetradecenoyl-CoA + H2O => (3S)-hydroxytetradecanoyl-CoA [RHEA:31171] PMID:20463021
  (2E)-hexenoyl-CoA + H2O => (3S)-hydroxyhexanoyl-CoA [RHEA:30547] PMID:20463021
  a (3Z)-enoyl-CoA = a 4-saturated (2E)-enoyl-CoA [RHEA:45900]
  a (3E)-enoyl-CoA = a 4-saturated (2E)-enoyl-CoA [RHEA:45228]
  (3S)-3-hydroxybutanoyl-CoA = (3R)-3-hydroxybutanoyl-CoA [RHEA:21760]
  a (3S)-3-hydroxyacyl-CoA + NAD(+) => a 3-oxoacyl-CoA + NADH + H(+) [RHEA:22432] PMID:16507084, PMID:20463021
  (3S)-3-hydroxybutanoyl-CoA + NAD(+) => acetoacetyl-CoA + NADH + H(+) [RHEA:30799] PMID:20463021
  (3S)-hydroxyhexanoyl-CoA + NAD(+) => 3-oxohexanoyl-CoA + NADH + H(+) [RHEA:31143] PMID:20463021
  (3S)-hydroxyoctanoyl-CoA + NAD(+) => 3-oxooctanoyl-CoA + NADH + H(+) [RHEA:31195] PMID:20463021
  (3S)-3-hydroxydodecanoyl-CoA + NAD(+) => 3-oxododecanoyl-CoA + NADH + H(+) [RHEA:31179] PMID:20463021
  (3S)-hydroxytetradecanoyl-CoA + NAD(+) => 3-oxotetradecanoyl-CoA + NADH + H(+) [RHEA:31167] PMID:20463021
  Location: Glyoxysome. Peroxisome
  Evidence for the pathway: curator inference

Pathway: fatty acid beta-oxidation (lipid metabolism) in Arabidopsis thaliana (Mouse-ear cress).
